YBX1 (Homo sapiens): relations recorded in Comparative Toxicogenomics Database
This database curates links between chemicals and genes. Its gene-to-gene pairs are inferred by rule, often only because both genes are linked to the same chemical, so the cited papers may not show a direct effect.

YBX1 has its expression controlled by FGF2 [PMID 37664457]; ILK [PMID 21823616]; INS [PMID 28628672]; NAT10 [PMID 35877022].
YBX1 has its state changed by ABCB1 [PMID 25728017, 28903495]; ALAD [PMID 16341691, 19515364, 20510440, 28903495, 30025905, 30081045]; ALDH2 [PMID 28212632, 28903495]; APEX1; AQP7 [PMID 11972053, 32406909]; AQP9 [PMID 11972053, 19341753, 32406909]; AS3MT [PMID 28537708, 32406909]; BACH1 [PMID 28903495, 36096218]; CTSL [PMID 23968587, 32406909]; CYP2A6 [PMID 11376561, 15750632, 18212800]; GCLM [PMID 25728017, 28903495]; GSTO1 [PMID 16930657, 32406909]; GSTT1 [PMID 25728017, 28903495]; HECTD4 [PMID 28212632, 28903495]; IFNA1 [PMID 15750632, 16568373]; IFNA13 [PMID 15750632, 16568373]; IFNG [PMID 12446674, 15750632, 16278212, 16568373, 33239784]; MT2A [PMID 22005883, 28903495]; MYL2 [PMID 28212632, 28903495]; PNP [PMID 12928150, 19248796, 32406909]; SLC11A2 [PMID 25483413, 28903495]; SLC31A1 [PMID 20856196, 25594011]; SLC4A7 [PMID 17687451, 28903495]; SLCO1B1 [PMID 16479312, 32406909]; STIM1 [PMID 24953315, 28903495].
YBX1 has its state changed by TNF; TNFSF10 [PMID 11750847, 15750632]; TRPC1 [PMID 24953315, 28903495]; VDR [PMID 19515364, 20692022, 23433214, 28903495].
YBX1 is affected by (Z)-3-butylidenephthalide [PMID 23770345]; 2,4,6-tribromophenol [PMID 31675489]; 3',5'-cyclic UMP; 3-isobutyl-1-methyl-7H-xanthine [PMID 28628672]; 4,4'-sulfonyldiphenol [PMID 28628672, 31945527]; 5-fluorouracil [PMID 15750632]; Bisphenol B [PMID 34186270]; CD437 [PMID 12958071]; FR900359 [PMID 37730182]; Mercury [PMID 16823088]; T-2 toxin [PMID 34581912]; Zinc deficiency [PMID 18356318]; all-trans-retinoic acid [PMID 17218384]; arsenite(3-) [PMID 17339575, 32406909]; beauvericin [PMID 29203277]; bisphenol A [PMID 28628672, 31601247, 31675489]; bisphenol F [PMID 28628672]; caffeine [PMID 35688186]; chloropicrin [PMID 26352163]; cisplatin [PMID 20856196]; copper(II) oxide [PMID 25470785]; coumarin [PMID 35688186]; coumestrol [PMID 19167446]; dexamethasone [PMID 28628672]; doxorubicin [PMID 29803840].
YBX1 is affected by indometacin [PMID 28628672]; ivermectin [PMID 32959892]; lead(0) [PMID 28903495]; lithium chloride [PMID 23527032]; quinoline [PMID 18645022]; ribonucleotide; silicon dioxide [PMID 34973136]; sodium arsenite [PMID 10411148, 33939924]; sodium dichromate [PMID 10411148]; urethane [PMID 28818685].
YBX1 is in a complex with ABCB1; APEX1; CAPRIN1; EP300; G3BP1; MVP.